MNXR133028: aldehyde dehydrogenase (NAD(+))

Reaction: NADH (MNXM10) + 2-quinolinone-4-carboxylate (MNXM166014) = 2-quinolinone-4-carboxaldehyde (MNXM166013) + NAD(+) (MNXM8) + H2O (WATER)
Not balanced or not checked.
Compounds:
- NADH (MNXM10; chebi:57945), C21H27N7O14P2, charge -2, SMILES NC(=O)C1=CN([C@@H]2O[C@H](COP(=O)([O-])OP(=O)([O-])OC[C@H]3O[C@@H](N4C=NC5=C4N=CN=C5N)[C@H](O)[C@@H]3O)[C@@H](O)[C@H]2O)C=CC1
- 2-quinolinone-4-carboxylate (MNXM166014; sabiorkM:20907)
- 2-quinolinone-4-carboxaldehyde (MNXM166013; sabiorkM:20906)
- NAD(+) (MNXM8; chebi:57540), C21H26N7O14P2, charge -1, SMILES NC(=O)C1=CC=C[N+]([C@@H]2O[C@H](COP(=O)([O-])OP(=O)([O-])OC[C@H]3O[C@@H](N4C=NC5=C4N=CN=C5N)[C@H](O)[C@@H]3O)[C@@H](O)[C@H]2O)=C1
- H2O (WATER; mnx:WATER), H2O, charge 0, SMILES [H]O[H]
EC numbers: 1.2.1.3 (aldehyde dehydrogenase (NAD(+)))

The same reaction in each source database:
- SABIO-RK 6887: NAD+ + H2O + 2-quinolinone-4-carboxaldehyde = NADH + H+ + 2-quinolinone-4-carboxylate
